L-methionine biosynthesis via salvage pathway in Ricinus communis (Castor bean)

Class: Amino-acid biosynthesis

Sub-pathway: L-methionine from S-methyl-5-thio-alpha-D-ribose 1-phosphate
Step 1 of 6: Methylthioribose-1-phosphate isomerase, gene RCOM_0711420, UniProt B9RR88, EC 5.3.1.23
  5-(methylsulfanyl)-alpha-D-ribose 1-phosphate = 5-(methylsulfanyl)-D-ribulose 1-phosphate [RHEA:19989]
  Location: Cytoplasm. Nucleus
  Evidence for the pathway: by sequence model
Step 2 of 6: Probable bifunctional methylthioribulose-1-phosphate dehydratase/enolase-phosphatase E1, gene RCOM_0591060, UniProt B9SQI7, EC 4.2.1.109, 3.1.3.77
  5-(methylsulfanyl)-D-ribulose 1-phosphate = 5-methylsulfanyl-2,3-dioxopentyl phosphate + H2O [RHEA:15549]
  5-methylsulfanyl-2,3-dioxopentyl phosphate + H2O = 1,2-dihydroxy-5-(methylsulfanyl)pent-1-en-3-one + phosphate [RHEA:21700]
  Cofactors: Zn(2+), Mg(2+)
  Evidence for the pathway: by sequence model
Step 3 of 6: Probable bifunctional methylthioribulose-1-phosphate dehydratase/enolase-phosphatase E1, gene RCOM_0591060, UniProt B9SQI7, EC 4.2.1.109, 3.1.3.77
  5-(methylsulfanyl)-D-ribulose 1-phosphate = 5-methylsulfanyl-2,3-dioxopentyl phosphate + H2O [RHEA:15549]
  5-methylsulfanyl-2,3-dioxopentyl phosphate + H2O = 1,2-dihydroxy-5-(methylsulfanyl)pent-1-en-3-one + phosphate [RHEA:21700]
  Cofactors: Zn(2+), Mg(2+)
  Evidence for the pathway: by sequence model
Step 4 of 6: Probable bifunctional methylthioribulose-1-phosphate dehydratase/enolase-phosphatase E1, gene RCOM_0591060, UniProt B9SQI7, EC 4.2.1.109, 3.1.3.77
  5-(methylsulfanyl)-D-ribulose 1-phosphate = 5-methylsulfanyl-2,3-dioxopentyl phosphate + H2O [RHEA:15549]
  5-methylsulfanyl-2,3-dioxopentyl phosphate + H2O = 1,2-dihydroxy-5-(methylsulfanyl)pent-1-en-3-one + phosphate [RHEA:21700]
  Cofactors: Zn(2+), Mg(2+)
  Evidence for the pathway: by sequence model
